Pathway figure: NuRD, differentiation, and Wnt in relation to Cdk2ap1 in a global context
Paper: A Novel Regulatory Factor Recruits the Nucleosome Remodeling Complex to Wingless Integrated (Wnt) Signaling Gene Promoters in Mouse Embryonic Stem Cells. Jeffrey J. Kim, et al. J Biol Chem. 2012 Nov 30;287(49):41103-41117. PMC3510811, F8
Text mining of the figure suggests these Homo sapiens genes: WNT11, WNT2B, WNT5A, WNT7B, ACTG1, WNT7A, WNT9A, WNT10A, ACTG2, ACTC1, ACTB, WNT2, WNT9B, WNT8A, ACTA2, WNT8B, WNT1, WNT10B, CTNNB1, WNT3, WNT4, CDK2AP1, ACTA1, WNT16, WNT6, WNT3A, WNT5B

Caption: NuRD, differentiation, and Wnt in relation to Cdk2ap1 in a global context. A complete metanetwork map of mESCs to explain how nucleosome remodeling, differentiation, and Wnt signaling pathway are interconnected and linked to CDK2AP1.
